Pathway figure: Unveiling the Mechanism of Principal Drugs of Lianpu Drink on Chronic Gastritis by Network Pharmacology
Paper: Unveiling the Mechanism of Principal Drugs of Lianpu Drink on Chronic Gastritis by Network Pharmacology. Shuhan Zhou, et al. Evid Based Complement Alternat Med. 2021;2021:5518750. PMC8570864, F5
Possible Homo sapiens genes, matched automatically to the figure's text: FADD, AR, MOG, FES

Caption: KEGG pathways analysis of TNF signaling pathway (supplementary data).
